Organism: Homo sapiens

Subunits:
Transcription initiation factor TFIID subunit 1 (TAF1, UniProt P21675), EC 2.3.1.48; 2.7.11.1. Largest component and core scaffold of the TFIID basal transcription factor complex. Contains novel N- and C-terminal Ser/Thr kinase domains which can autophosphorylate or transphosphorylate other transcription factors. Phosphorylates TP53 on 'Thr-55' which leads to MDM2-mediated degradation of TP53. Phosphorylates GTF2A1 and GTF2F1 on Ser residues. Possesses DNA- binding activity. Essential for progression of the G1 phase of the cell cycle
Transcription initiation factor TFIID subunit 10 (TAF10, UniProt Q12962). TAFs are components of the transcription factor IID (TFIID) complex, PCAF histone acetylase complex and TBP-free TAFII complex (TFTC). TIIFD is a multimeric protein complex that plays a central role in mediating promoter responses to various activators and repressors.
Transcription initiation factor TFIID subunit 11 (TAF11, UniProt Q15544). Core TAFII present in both of the previously described TFIID species which either lack or contain TAFII30 (TFIID alpha and TFIID beta respectively).
Transcription initiation factor TFIID subunit 12 (TAF12, UniProt Q16514). TAFs are components of the transcription factor IID (TFIID) complex, PCAF histone acetylase complex and TBP-free TAFII complex (TFTC). TAFs components-TIIFD are essential for mediating regulation of RNA polymerase transcription.
Transcription initiation factor TFIID subunit 13 (TAF13, UniProt Q15543). TFIID beta-specific TAFII.
Transcription initiation factor TFIID subunit 4 (TAF4, UniProt O00268). Makes part of TFIID is a multimeric protein complex that plays a central role in mediating promoter responses to various activators and repressors. Potentiates transcriptional activation by the AF-2S of the retinoic acid, vitamin D3 and thyroid hormone
Transcription initiation factor TFIID subunit 4B (TAF4B, UniProt Q92750). Cell type-specific subunit of the general transcription factor TFIID that may function as a gene-selective coactivator in certain cells. TFIID is a multimeric protein complex that plays a central role in mediating promoter responses to various activators and repressors. TAF4B is a transcriptional coactivator of the p65/RELA NF-kappa-B subunit. Involved in the activation of a subset of antiapoptotic genes including TNFAIP3. May be involved in regulating folliculogenesis. Through interaction with OCBA/POU2AF1, acts as a coactivator of B-cell-specific transcription. Plays a role in spermiogenesis and oogenesis.
Transcription initiation factor TFIID subunit 5 (TAF5, UniProt Q15542). TAFs are components of the transcription factor IID (TFIID) complex, PCAF histone acetylase complex and TBP-free TAFII complex (TFTC). TAFs components-TIIFD are essential for mediating regulation of RNA polymerase transcription. TAF5/TAFII100 interacts strongly with the histone H4-related TAF6/TAFII80 and the histone H3-related TAF9/TAFII31, as well as a stable complex comprised of both TAF5/TAFII80 and TAF6/TAFII31. Apparently weaker interactions of TAF5/TAFII100 with TBP, TAF1/TAFII250, TAF11/TAFII28, and TAF12/TAFII20, but not TAF7/TAFII55, also have been observed.
Transcription initiation factor TFIID subunit 6 (TAF6, UniProt P49848). TAFs are components of the transcription factor IID (TFIID) complex, PCAF histone acetylase complex and TBP-free TAFII complex (TFTC). TIIFD is multimeric protein complex that plays a central role in mediating promoter responses to various activators and repressors.
Transcription initiation factor TFIID subunit 7 (TAF7, UniProt Q15545). Functions as a component of the DNA-binding general transcription factor complex TFIID, a multimeric protein complex that plays a central role in mediating promoter responses to various activators and repressors. Present in both of the previously described TFIID species which either lack or contain TAFII30 (TFIID alpha and TFIID beta respectively).
Transcription initiation factor TFIID subunit 9 (TAF9, UniProt Q16594). Essential for cell viability. TAF9 and TAF9B are involved in transcriptional activation as well as repression of distinct but overlapping sets of genes. May have a role in gene regulation associated with apoptosis. TAFs are components of the transcription factor IID (TFIID) complex, the TBP-free TAFII complex (TFTC), the PCAF histone acetylase complex and the STAGA transcription coactivator-HAT complex. TFIID or TFTC are essential for the regulation of RNA polymerase II-mediated transcription.
TATA-box-binding protein (TBP, UniProt P20226). General transcription factor that functions at the core of the DNA-binding multiprotein factor TFIID. Binding of TFIID to the TATA box is the initial transcriptional step of the pre-initiation complex (PIC), playing a role in the activation of eukaryotic genes transcribed by RNA polymerase II. Component of the transcription factor SL1/TIF-IB complex, which is involved in the assembly of the PIC (preinitiation complex) during RNA polymerase I-dependent transcription. The rate of PIC formation probably is primarily dependent on the rate of association of SL1 with the rDNA promoter. SL1 is involved in stabilization of nucleolar transcription factor 1/UBTF on rDNA.

Enzyme or complex: TFIID complex, B-cell specific